AADACL2 (Homo sapiens): relations recorded in Comparative Toxicogenomics Database
Pathway Commons computed the links between genes from records about chemicals. Many just mean that two genes share a chemical or a treatment in the cited papers.

AADACL2 is affected by Arsenic [PMID 32525701]; CGP 52608 [PMID 28238834]; Lactic Acid [PMID 30851411]; avobenzone [PMID 31016361]; perfluorononanoic acid [PMID 25812627]; perfluorooctane-1-sulfonic acid [PMID 25812627]; perfluorooctanoic acid [PMID 25812627]; sodium dodecyl sulfate [PMID 31734321]; valproic acid [PMID 29154799].
AADACL2 is in a complex with RORA.